EC 3.1.7.5: geranylgeranyl diphosphate diphosphatase

Reaction catalysed:
- (2E,6E,10E)-geranylgeranyl diphosphate + H2O = (2E,6E,10E)-geranylgeraniol + diphosphate
Other names: geranylgeranyl diphosphate phosphatase
Comments:
- Involved in the biosynthesis of plaunotol.
- There are two isoenzymes with different ion requirements.
- Neither require Mg(2+) but in addition PII is inhibited by Zn(2+), Mn(2+) and Co(2+).
- It is not known which isoenzyme is involved in plaunotol biosynthesis.
Class: Hydrolases (EC 3.-.-.-) > Acting on ester bonds (EC 3.1.-.-) > Diphosphoric monoester hydrolases (EC 3.1.7.-)
Rhea reactions: (2E,6E,10E)-geranylgeranyl diphosphate + H2O = (2E,6E,10E)-geranylgeraniol + diphosphate (RHEA:26237)
